glucose-fructose oxidoreductase (EC 1.1.99.28): catalytic mechanism

Glucose-fructose oxidoreductase catalyses both the reduction of fructose and the oxidation of glucose simultaneously, reactions which allow certain bacteria to tolerate high sugar concentrations. The gluconolactone produced is subsequently converted to ethanol whilst the sorbital is not metabolised further. The biotechnological interest in an efficient microbial production of ethanol production had lead to a huge interest in enzymes such as these. It is located in the periplasmic space of the bacterial cells where its biological function is to protect the bacterium from osmotic stress caused by high sugar concentrations.
Reference protein: Glucose--fructose oxidoreductase, gfo (Q07982) of Zymomonas mobilis subsp. mobilis (strain ATCC 31821 / ZM4 / CP4)
Reaction: D-fructofuranose (CHEBI:37721) + D-glucopyranose (CHEBI:4167) => D-glucono-1,5-lactone (CHEBI:16217) + D-glucitol (CHEBI:17924)

Mechanism proposal 1 (rating 3 of 3): Catalysis is achieved by a ping pong mechanism where one of its substrates binds and forms a product that dissociates before the second product binds. The residues involved are yet to be identified conclusively but there is some speculation. Tyr217 is the most likely residue to act as a proton donor/acceptor. Lys129 is thought to hydrogen bond to the adjacent Tyr217 and facilitate proton transfer.
Step 1. 
References: The structure of glucose-fructose oxidoreductase from Zymomonas mobilis: an osmoprotective periplasmic enzyme containing non-dissociable NADP (PMID:8994968); Crystal structures of the precursor form of glucose-fructose oxidoreductase from Zymomonas mobilis and its complexes with bound ligands. (PMID:11705375); Crystal structure of a truncated mutant of glucose-fructose oxidoreductase shows that an N-terminal arm controls tetramer formation. (PMID:11099381); Structural and functional features of the NAD(P) dependent Gfo/Idh/MocA protein family oxidoreductases. (PMID:26749496)

Catalytic residues:
- Lys181 (Lys129 in PDB 1ofg chain A, CATH 3.40.50.720): electrostatic stabiliser
- Tyr269 (Tyr217 in PDB 1ofg chain A, CATH 3.30.360.10): proton shuttle (general acid/base)
